Curated chemical-gene interactions, Comparative Toxicogenomics Database
Organism: Mus musculus

Interactions in context:
- the compound analog promotes the reaction [Lipopolysaccharides results in increased expression of IL1B mRNA] (PMID 35323499)
- the compound analog promotes the reaction [Lipopolysaccharides results in increased expression of IL6 mRNA] (PMID 35323499)
- the compound analog promotes the reaction [Lipopolysaccharides results in increased expression of TNF mRNA] (PMID 35323499)

Compound: alpha-conotoxin PnIA (MeSH C089038)
